RNF183 (Homo sapiens): relations recorded in Comparative Toxicogenomics Database
This database curates links between chemicals and genes. Its gene-to-gene pairs are inferred by rule, often only because both genes are linked to the same chemical, so the cited papers may not show a direct effect.

RNF183 is affected by 17beta-estradiol [PMID 31614463]; CGP 52608 [PMID 28238834]; Resveratrol [PMID 23557933]; benzo[a]pyrene [PMID 21871943, 26001963, 27901495]; bis(2-ethylhexyl) phthalate [PMID 31163220]; cadmium atom [PMID 24376830]; copper(II) sulfate [PMID 19549813]; cyclosporin A [PMID 27989131]; malathion [PMID 37047231]; paracetamol [PMID 26690555]; propanal [PMID 26079696]; testosterone [PMID 33359661]; triclosan [PMID 30510588].
RNF183 is in a complex with RORA.